Multiple Quality Control Mechanisms in the ER and TGN Determine Subcellular Dynamics and Salt-Stress Tolerance Function of KORRIGAN1
Multiple Quality Control Mechanisms in the ER and TGN Determine Subcellular Dynamics and Salt-Stress Tolerance Function of KORRIGAN1. Yukihiro Nagashima, et al. Plant Cell. 2020 Feb;32(2):470-485. PMC7008481, F10

Model of KOR1 Transport Regulation.Upon synthesis and insertion into the ER, KOR1 undergoes N-glycan–assisted luminal folding and ERQC; but in case KOR1 fails to fold correctly (such as KOR1∆all), the polypeptide is targeted to the TP for vacuolar degradation. After N-glycan maturation in the GA, folded KOR1 is transported to the TGN, and PM. Upon delivery to the PM, some KOR1 return to the TGN via an endocytotic pathway that is mediated by the LL motif and AP-2 complex. Internalized KOR1 is quality checked at the TGN (TGN sorting) and redirected to the PM, which is facilitated by the P-motif, or sorted to the TP for degradation. WT, the wild type.

Automatic matches of the figure's words to Homo sapiens gene names (unchecked): TG, TFAP2A
